Reaction: arsenate + 2 H(+) + Red-Thioredoxin = Ox-Thioredoxin + arsenite + H2O
Mass and charge balanced.
Compounds:
- arsenate (MNXM1137656; chebi:48597), HAsO4, charge -2, SMILES [H]O[As](=O)([O-])[O-]
- H(+) (MNXM1; mnx:PROTON), H, charge 1, SMILES [H+]
- Red-Thioredoxin (MNXM741336; seedM:cpd28060), C10H14N4O4S2*4, charge 0, SMILES [*][NH2+]C(C[S-])C(=O)NC([*])C(=O)NC([*])C(=O)NC(CS)C([*])=O
- Ox-Thioredoxin (MNXM729080; seedM:cpd27735), C10H13N4O4S2*4, charge 1, SMILES [*][NH2+]C1CSSCC(C([*])=O)NC(=O)C([*])NC(=O)C([*])NC1=O
- arsenite (MNXM739272; chebi:29242), H2AsO3, charge -1, SMILES [H]O[As]([O-])O[H]
- H2O (WATER; mnx:WATER), H2O, charge 0, SMILES [H]O[H]

The same reaction in each source database:
- ModelSEED: H+ + Arsenate + Red-Thioredoxin = H2O + Arsenite + Ox-Thioredoxin

Names: arsenate reductase (thioredoxin) activity; arsenate reductase (thioredoxin)
EC numbers: 1.20.4.4 (arsenate reductase (thioredoxin))
Source identifiers: ModelSEED rxn40605
MetaNetX MNXR183566
